Core signaling pathways governing early cardiac development in organoids
From chemically defined hiPSCs to self-organizing cardiac organoids: current strategies guided by developmental signaling. Hao Yang, et al. Stem Cell Res Ther. 2026;17(NA). PMC13182113, F2

Core signaling pathways governing early cardiac development in organoids. A Wnt/β-catenin pathway is dynamically regulated through sequential activation and inhibition to stage-specifically direct cardiac differentiation; B BMP/SMAD and Activin/SMAD pathways are transduced through distinct SMAD proteins (SMAD1/5/8 and SMAD2/3, respectively) and form an integrated network; C RA metabolism involves synthesis from retinol, with cellular levels balanced by nuclear signaling via RAR/RXR and degradation by CYP26 enzymes

Possible Homo sapiens genes, matched automatically to the figure's text: LRP6, LRP5, STRA6, SMAD6, SMAD7, DHRS3, APC, SMAD1, SMAD5, RDH10, CTNNB1, SMAD4
